Pathway: protoporphyrin-IX biosynthesis
Organism: Escherichia coli (strain SE11)

Class: Porphyrin-containing compound metabolism

Sub-pathway: 5-aminolevulinate from L-glutamyl-tRNA(Glu)
Step 1 of 2: Glutamyl-tRNA reductase, gene hemA (ECSE_1260), UniProt B6I9S5, EC 1.2.1.70
  (S)-4-amino-5-oxopentanoate + tRNA(Glu) + NADP(+) = L-glutamyl-tRNA(Glu) + NADPH + H(+) [RHEA:12344]
  Evidence for the pathway: by sequence model
Step 2 of 2: Glutamate-1-semialdehyde 2,1-aminomutase, gene hemL (ECSE_0155), UniProt B6HZD0, EC 5.4.3.8
  (S)-4-amino-5-oxopentanoate = 5-aminolevulinate [RHEA:14265]
  Cofactors: pyridoxal 5'-phosphate
  Location: Cytoplasm
  Evidence for the pathway: by sequence model

Sub-pathway: coproporphyrinogen-III from 5-aminolevulinate
Step 2 of 4: Porphobilinogen deaminase, gene hemC (ECSE_4086), UniProt B6I4E0, EC 2.5.1.61
  4 porphobilinogen + H2O = hydroxymethylbilane + 4 NH4(+) [RHEA:13185]
  Cofactors: dipyrromethane
  Function: Tetrapolymerization of the monopyrrole PBG into the hydroxymethylbilane pre-uroporphyrinogen in several discrete steps.
  Evidence for the pathway: by sequence model
Step 4 of 4: Uroporphyrinogen decarboxylase, gene hemE (ECSE_4285), UniProt B6I5K8, EC 4.1.1.37
  uroporphyrinogen III + 4 H(+) = coproporphyrinogen III + 4 CO2 [RHEA:19865]
  Location: Cytoplasm
  Function: Catalyzes the decarboxylation of four acetate groups of uroporphyrinogen-III to yield coproporphyrinogen-III.
  Evidence for the pathway: by sequence model

Sub-pathway: protoporphyrinogen-IX from coproporphyrinogen-III (O2 route)
Step 1 of 1: Oxygen-dependent coproporphyrinogen-III oxidase, gene hemF (ECSE_2726), UniProt B6I512, EC 1.3.3.3
  coproporphyrinogen III + O2 + 2 H(+) = protoporphyrinogen IX + 2 CO2 + 2 H2O [RHEA:18257]
  Cofactors: Mn(2+)
  Location: Cytoplasm
  Function: Involved in the heme biosynthesis. Catalyzes the aerobic oxidative decarboxylation of propionate groups of rings A and B of coproporphyrinogen-III to yield the vinyl groups in protoporphyrinogen-IX.
  Evidence for the pathway: by sequence model
